CDP-diacylglycerol biosynthesis in Neisseria meningitidis serogroup B (strain ATCC BAA-335 / MC58)

Class: Phospholipid metabolism

Sub-pathway: CDP-diacylglycerol from sn-glycerol 3-phosphate
Step 2 of 3: 1-acyl-sn-glycerol-3-phosphate acyltransferase, gene plsC (NMB1294), UniProt Q9JZ47, EC 2.3.1.51
  a 1-acyl-sn-glycero-3-phosphate + an acyl-CoA = a 1,2-diacyl-sn-glycero-3-phosphate + CoA [RHEA:19709]
  Location: Cell inner membrane; Peripheral membrane protein
